Compound: Nobilin
KEGG compound C09518

[Properties]
Formula: C20H26O5
Exact mass: 346.1780
Mol weight: 346.42

[Classification]
Phytochemical compounds > Terpenoids > Sesquiterpenoids (C15) > Germacrenes

[Cross-references]
CAS: 31824-11-0
PubChem: 11709
ChEBI: 7603
KNApSAcK: C00003339
NIKKAJI: J2.770.073J
